Pathway figure: Cuprotosis signaling pathway
Paper: Relationship between programmed cell death and targeted therapy for thyroid cancer in patients with a poor prognosis: an update. Yuejia Zhao, et al. Discov Oncol. 2025 Dec;16(NA). PMC11790539, F6
Possible Homo sapiens genes, matched automatically to the figure's text: FDX1, BUB1, ATM, RPL3

Caption: The cuprotosis signaling pathway. Elesclomol inhibits thyroid carcinogenesis by downregulating ferredoxin 1 (FDX1) and strengthening the effect of cuprotosis in thyroid cancer cells. Cuproptosis-related gene (CRG) models (involving FDX1, BUB1, and RPL3) may regulate cuproptosis through the ataxia-telangiectasia mutated (ATM) signaling pathway in thyroid cancer cells
